4-(3-carboxy-3-oxo-propenyl)-2,3-dihydro-1H-pyrrole-2-carboxylate (cpd24084) in ModelSEED biochemistry

formula C9H8NO5, charge -1, mass 211.0; SMILES O=C([O-])C(=O)/C=C/C1=C[NH2+]C(C(=O)[O-])C1; InChIKey AYBUENGBNNZJHB-OWOJBTEDSA-M

Synonyms: 4-[(1E)-3-carboxy-3-oxoprop-1-en-1-yl]-2,3-dihydro-1H-pyrrole-2-carboxylate; 4-[(1Z)-3-carboxylato-3-oxoprop-1-en-1-yl]-2,3-dihydro-1H-pyrrole-2-carboxylate

MetaCyc CPD-13901

Formed in:
- H+ + (4Z)-4-[(2E)-3-carboxylato-3-hydroxyprop-2-en-1-ylidene]-3,4-dihydro-2H-pyrrole-2-carboxylate => 4-(3-carboxy-3-oxo-propenyl)-2,3-dihydro-1H-pyrrole-2-carboxylate (rxn23204)
- 1,2,3,6-tetradehydro-propylproline => 4-(3-carboxy-3-oxo-propenyl)-2,3-dihydro-1H-pyrrole-2-carboxylate (rxn23208)
- 5-(L-Alanin-3-yl)-2-hydroxy-cis,cis-muconate 6-semialdehyde => H2O + 4-(3-carboxy-3-oxo-propenyl)-2,3-dihydro-1H-pyrrole-2-carboxylate (rxn59720)
Consumed in:
- H2O + 4-(3-carboxy-3-oxo-propenyl)-2,3-dihydro-1H-pyrrole-2-carboxylate => H+ + Oxalate + (2S)-4-ethenyl-2,3-dihydro-1H-pyrrole-2-carboxylate (rxn60329)